Organism: Aquifex aeolicus (strain VF5)

Member: tRNA (guanine-N(7)-)-methyltransferase, gene trmB (aq_065), UniProt O66479, EC 2.1.1.33
  guanosine(46) in tRNA + S-adenosyl-L-methionine = N(7)-methylguanosine(46) in tRNA + S-adenosyl-L-homocysteine [RHEA:42708]
  Function: Catalyzes the formation of N(7)-methylguanine at position 46 (m7G46) in tRNA.
  Evidence for the pathway: by sequence model

Pathway: N(7)-methylguanine-tRNA biosynthesis (trna modification) in Aquifex aeolicus (strain VF5).
